Type: synthetic organic

Targets:
P2X1 [P2RX1] (agonist, full agonist, non-selective; human)
P2X3 [P2RX3] (agonist, full agonist, non-selective; human)
P2X4 [P2RX4] (agonist; human)
P2X4 [P2rx4] (agonist, partial agonist; pEC50 5.2; mouse; PMID 10694247)
P2X4 [P2RX4] (agonist, partial agonist; pEC50 4.7; human; PMID 10694247)

Ligand: αβ-meATP